MNXR156290: Exit of 13,31-O-Didesmethyl-tacrolimus into hepatic vein

Reaction: 13,31-O-Didesmethyl-tacrolimus (MNXM744402) [side 1] = 13,31-O-Didesmethyl-tacrolimus (MNXM744402) [side 2]
Mass and charge balanced. Transport between compartments.
Compounds:
- 13,31-O-Didesmethyl-tacrolimus (MNXM744402; biggM:1331tacr), C42H65NO12, charge 0, SMILES C=CCC1C=C(C)CC(C)CC(OC)C(O)C2CC(C)C(O)(O2)C(=O)C(=O)N2CCCCC2C(=O)OC(C(C)=CC2CCC(O)C(O)C2)C(C)C(O)CC1=O

The same reaction in each source database:
- BiGG 1331TACRtev (Exit of 13,31-O-Didesmethyl-tacrolimus into hepatic vein): 13,31-O-Didesmethyl-tacrolimus [extracellular] = 13,31-O-Didesmethyl-tacrolimus [cytosol]
- BiGG 13HTACRitr: 13,31-O-Didesmethyl-tacrolimus [cytosol] = 13,31-O-Didesmethyl-tacrolimus [endoplasmic reticulum]
- BiGG EX_1331tacr_e (Exchange reaction for 13,31-O-Didesmethyl-tacrolimus in hepatic vein): 13,31-O-Didesmethyl-tacrolimus [model boundary] = 13,31-O-Didesmethyl-tacrolimus [extracellular]
- VMH 1331TACRtev: 13,31-O-Didesmethyl-tacrolimus [cytosol] => 13,31-O-Didesmethyl-tacrolimus [extracellular]
- VMH 13HTACRitr: 13,31-O-Didesmethyl-tacrolimus [endoplasmic reticulum] => 13,31-O-Didesmethyl-tacrolimus [cytosol]
